A biochemical reaction

Equation
(S)-2-(4-Chloro-2-methylphenoxy)propanoate + 2-Oxoglutarate + Oxygen <=> 4-Chloro-2-methylphenol + Pyruvate + Succinate + CO2

Compounds
  Oxygen (C00007, O2)
  CO2 (C00011, CO2)
  Pyruvate (C00022, C3H4O3)
  2-Oxoglutarate (C00026, C5H6O5)
  Succinate (C00042, C4H6O4)
  4-Chloro-2-methylphenol (C03359, C7H7ClO)
  (S)-2-(4-Chloro-2-methylphenoxy)propanoate (C20686)

Substrate-product pairs
  4-Chloro-2-methylphenol / (S)-2-(4-Chloro-2-methylphenoxy)propanoate (RC03192)
  Pyruvate / (S)-2-(4-Chloro-2-methylphenoxy)propanoate (RC03193)

This reaction is (S)-2-(4-chloro-2-methylphenoxy)propanoate,2-oxoglutarate:oxygen oxidoreductase (pyruvate-forming).
KEGG reaction R10527

Enzymes
  (S)-dichlorprop dioxygenase (2-oxoglutarate) (EC 1.14.11.43)

Cross-references
  RHEA: 37834
